H3-3B (H3.3 histone B)
Homo sapiens, CollecTRI2

Regulator class: other regulator or complex
Content: signed links from curated resources and from text mining of abstracts (ExTRI2); counts in brackets are statements of an increase or a decrease

Activated targets (1):
- GLI1 (GLI family zinc finger 1): Pavlidis2021 (2 up, 0 down); PMID 28524856
